Phosphatidylethanolamine biosynthesis in Mannheimia succiniciproducens (strain KCTC 0769BP / MBEL55E)

Class: Phospholipid metabolism

Sub-pathway: phosphatidylethanolamine from CDP-diacylglycerol
Step 2 of 2: Phosphatidylserine decarboxylase proenzyme, gene psd (MS1864), UniProt Q65RD9, EC 4.1.1.65
  a 1,2-diacyl-sn-glycero-3-phospho-L-serine + H(+) = a 1,2-diacyl-sn-glycero-3-phosphoethanolamine + CO2 [RHEA:20828]
  Cofactors: pyruvate
  Location: Cell membrane; Peripheral membrane protein
  Function: Catalyzes the formation of phosphatidylethanolamine (PtdEtn) from phosphatidylserine (PtdSer).
  Evidence for the pathway: by sequence model
